HaCaT cells were exposed to 0 or 100 nM NaAsO2 for 7 weeks
Cell Cycle Pathway Dysregulation In Human Keratinocytes During Chronic Exposure To Low Arsenite. Laila Al-Eryani, et al. Toxicol Appl Pharmacol. ;331:130-134. PMC5957280, F1

HaCaT cells were exposed to 0 or 100 nM NaAsO2 for 7 weeks. RNA was purified and expression determined on Affymetrix microarrays and analyzed using Metacore software. Cell cycle analyses were performed by flow cytometry.
